Caption: Activation of Notch signalling pathway: γ-secretase and aspartyl protease serve as primary targets for Notch-specific investigational drug design.
Paper: Therapeutic targets of triple-negative breast cancer: a review. Vinayak S Jamdade, et al. Br J Pharmacol. 2015 Sep;172(17):4228-4237. PMC4556464, F1
Pathway figure: Activation of Notch signalling pathway: Gamma-secretase and aspartyl protease serve as primary targets for Notch-specific investigational drug design
